CTP biosynthesis via de novo pathway in Dichelobacter nodosus (strain VCS1703A)

Class: Pyrimidine metabolism

Sub-pathway: UDP from UMP (UMPK route)
Step 1 of 1: Uridylate kinase, gene pyrH (DNO_0721), UniProt A5EV27, EC 2.7.4.22
  UMP + ATP = UDP + ADP [RHEA:24400]
  Regulation: Inhibited by UTP.
  Location: Cytoplasm
  Evidence for the pathway: by sequence model

Sub-pathway: CTP from UDP
Step 2 of 2: CTP synthase, gene pyrG (DNO_0360), UniProt A5EW22, EC 6.3.4.2
  UTP + L-glutamine + ATP + H2O = CTP + L-glutamate + ADP + phosphate + 2 H(+) [RHEA:26426]
  L-glutamine + H2O = L-glutamate + NH4(+) [RHEA:15889]
  UTP + NH4(+) + ATP = CTP + ADP + phosphate + 2 H(+) [RHEA:16597]
  Regulation: Allosterically activated by GTP, when glutamine is the substrate; GTP has no effect on the reaction when ammonia is the substrate. The allosteric effector GTP functions by stabilizing the protein conformation that binds the tetrahedral intermediate(s) formed during glutamine hydrolysis. Inhibited by the product CTP, via allosteric rather than competitive inhibition.
  Evidence for the pathway: by sequence model
